Suppression, Estrogen receptor (ER) activity leads to Increased, secretion of GnRH from hypothalamus
Key event relationship 2580, AOP-Wiki
Upstream event: Suppression, Estrogen receptor (ER) activity
Downstream event: Increased, secretion of GnRH from hypothalamus

Taxa (evidence): human (high), rat (high), mice (high)
Life stages: Adult, reproductively mature (high)
Sex: Female (high), Male (low)

Part of:
- Hypothalamus estrogen receptors activity suppression leading to ovarian cancer via ovarian epithelial cell hyperplasia (AOP 440)

Description:
Study on female human patient had shown Selective Estrogen Receptors Modulator (Clomiphene) act on the hypothalamic site and increase the hypothalamic GnRH secretion significantly (KERIN et al., 1985). Study on female rat had shown increased gonadotropin hormone secretion upon administration of very low dose (1-100 ng/kg) of clomiphene citrate. However, high dose (1µg/kg -2 mg/kg) of clomiphene citrate in female rat inhibit the gonadotropin hormone secretion (Koch et al., 1971).
Estradiol i.e. Estrogen receptor beta acts as a potent feedback molecule between the ovary and hypothalamic GnRH neurons, and exerts both positive and negative regulatory actions on GnRH synthesis and secretion (Hu et al., 2008). ESR2 control the GnRH release through the intracellular calcium ions release (Kenealy et al., 2011). Research had shown that nanomolar concentration of membrane-associated G protein-coupled estrogen receptor alter the patterns of Ca2+ release in GnRH neurone (Komatsuzaki and Kawato, 2007). Studies on mouse have shown several molecules such as, eastradiol, non-peptide neurotransmitters, gasotransmitters can modulate the GnRH neuron activity and GnRH secretion and control the reproductive functions (Spergel, 2019; Temple et al., 2004; Temple and Wray, 2005).

Weight of evidence:
Koch et al., had shown the ~107% increase in GnRH secretion after administration of clomiphene citrate (1-100 ng/kg) in adult female rat (Koch et al., 1971).
Boyer et al., had also shown the increasing GnRH secretion after administration of clomiphene citrate (1.0 mg/kg/day)in immature female rats (Boyar, 1970).
Roy et al., had shown that 17β-estradiol at 1 nm concentration over a 48 h time period down regulate (~55%) the expression of GnRH mRNA in GnRH-secreting, hypothalamic cell line (GT1–7) (Roy et al., 1999).
Chu et al., had shown using whole cell electrophysiology of the brain slice in adult female mice 10 picomolar concentration of estradiol reduce the firing of GnRH neurone (Chu et al., 2009).

Biological plausibility:
Molecular mechanism for the enhancement of GnRH by suppression of Estrogen receptor activity is poorly known.

Empirical evidence:
Compound class | Species | Study type | Dose | KER findings | Reference
Clomiphene citrate | Adult Rat (female) | Quantification of GnRH | (1-100 ng/kg, 21-48 days) | GnRH – 37.0± 3.6 µg/mg (Control) GnRH – 76.7±5.8 µg/mg (Clomiphene treated) | (Koch et al., 1971)
Clomiphene citrate | Immature female rats (female) | Quantification of pituitary concentra- tion of FSH (ovarian weight augmenta- tion method) | 1.0 mg/kg/day for 20 days | FSH-RF – 32.0 (22.3- 41.7) µg/mg (Control) FSH-RF – 122.0 (29.2- 215.8) µg/mg (Clomiphene treated) | (Boyar, 1970)
17β-estradiol | Hypothalamic cell line of transgenic mice (GT1–7) | Expression of GnRH mRNA | 1 nm | ~55% down regulation of the expression of GnRH mRNA. | (Roy et al., 1999)

Uncertainties and inconsistencies:
The release GnRH neurons depends on the concentration of the Selective Estrogen Receptors Modulator compound (Clomiphene). Scientific reports have shown the both stimulatory and inhibitory effects on the GnRH secretion exhibited by the estradiol depending on the concentration of clomiphene molecules and presence of types of receptors (Chu et al., 2009; Micevych and Kelly, 2012; Boyar, 1970).

Known modulating factors:
GnRH secretion from the neurone can be modulated by prostaglandin, glutamate, ATP, carbon monoxide, nitric oxide, neurotransmitters (norepinephrine, epinephrine, GABA, histamine and acetylcholine) (Spergel, 2019).

Quantitative understanding:
Not Specified

Response-response relationship:
Not Specified

Time scale:
Neural activity and elevated hormone release are observed for hours in in vivo study (Chu et al., 2009).

Feedback loops:
Not Specified

Taxonomic applicability:
Negative feedback action on GnRH secretion had shown in female guinea pig (Kelly et al., 1984).
Reduced firing of GnRH neurone was shown in adult female mice (Chu et al., 2009).
Alterations in the concentrations of oestrogen receptors in the hypothalamus was shown in rat (Adashi et al., 1980).
Negative Feedback of estrogen on GnRH secretion was studied in adult woman (Shaw et al., 2010).

References:
Adashi, E., Hsueh, A., & Yen, S. (1980). Alterations induced by clomiphene in the concentrations of oestrogen receptors in the uterus, pituitary gland and hypothalamus of female rats. Journal of Endocrinology, 87(3), 383-392.
Baez-Jurado, E., Rincon-Benavides, M. A., Hidalgo-Lanussa, O., Guio-Vega, G., Ashraf, G. M., Sahebkar, A., et al. (2018). Molecular mechanisms involved in the protective actions of Selective Estrogen Receptor Modulators in brain cells. Front Neuroendocrinol, 52, 44-64. doi:S0091-3022(18)30094-3 [pii]10.1016/j.yfrne.2018.09.001.
Bharti, S., Misro, M., & Rai, U. (2013). Clomiphene citrate potentiates the adverse effects of estrogen on rat testis and down-regulates the expression of steroidogenic enzyme genes. Fertility and sterility, 99(1), 140-148. e5.
Boyar, R. M. (1970). Effects of clomiphene citrate on pituitary FSH, FSH-RF, and release of LH in immature and mature rats. Endocrinology, 86(3), 629-33. doi:10.1210/endo-86-3-629.
Bussenot, I., Parinaud, J., Clamagirand, C., Vieitez, G., & Pontonnier, G. (1990). Effect of clomiphene cirate on oestrogen secretion by human granulosa cells in culture. Human Reproduction, 5(5), 533-536.
Chu, Z., Andrade, J., Shupnik, M. A., & Moenter, S. M. (2009). Differential regulation of gonadotropin-releasing hormone neuron activity and membrane properties by acutely applied estradiol: dependence on dose and estrogen receptor subtype. J Neurosci, 29(17), 5616-27. doi:29/17/5616 [pii]10.1523/JNEUROSCI.0352-09.2009.
Cosman, F. (2003). Selective estrogen-receptor modulators. Clin Geriatr Med, 19(2), 371-9. doi:S0749-0690(02)00114-3 [pii]10.1016/s0749-0690(02)00114-3.
Couse, J. F., & Korach, K. S. (1999). Estrogen receptor null mice: what have we learned and where will they lead us? Endocr Rev, 20(3), 358-417. doi:10.1210/edrv.20.3.0370.
Goerzen, J., Corenblum, B., & Taylor, P. J. (1985). Potentiation of GnRH response by clomiphene citrate. J Reprod Med, 30(10), 749-52.
Haskell, S. G. (2003). Selective estrogen receptor modulators. South Med J, 96(5), 469-76. doi:10.1097/01.SMJ.0000051146.93190.4A.
Hu, L., Gustofson, R. L., Feng, H., Ki Leung, P., Mores, N., Krsmanovic, L. Z., et al. (2008). Converse regulatory functions of estrogen receptor-α and-β subtypes expressed in hypothalamic gonadotropin-releasing hormone neurons. Molecular Endocrinology, 22(10), 2250-2259.
Kelly, M. J., Ronnekleiv, O. K., & Eskay, R. L. (1984). Identification of estrogen-responsive LHRH neurons in the guinea pig hypothalamus. Brain Res Bull, 12(4), 399-407. doi:0361-9230(84)90112-6 [pii]10.1016/0361-9230(84)90112-6.
Kenealy, B., Keen, K., & Terasawa, E. (2011). Rapid action of estradiol in primate GnRH neurons: the role of estrogen receptor alpha and estrogen receptor beta. Steroids, 76(9), 861-866.
KERIN, J. F., LIU, J. H., PHILLIPOU, G., & Yen, S. (1985). Evidence for a hypothalamic site of action of clomiphene citrate in women. The Journal of Clinical Endocrinology & Metabolism, 61(2), 265-268.
Koch, Y., Dikstein, S., Superstine, E., & Sulman, F. G. (1971). The effect of promethazine and clomiphene on gonadotrophin secretion in the rat. J Endocrinol, 49(1), 13-7. doi:10.1677/joe.0.0490013.
Komatsuzaki, Y., & Kawato, S. (2007). Rapid Effect of Progesterone on the Intracellular Ca2+ Oscillation of Immortalized Hypothalamic GT1-7 Cells. bioimages, 15, 1-7.
Kumar, A., & Pakrasi, P. L. (1995). Estrogenic and antiestrogenic properties of clomiphene citrate in laboratory mice. Journal of Biosciences, 20(5), 665-673.
Micevych, P. E., & Kelly, M. J. (2012). Membrane estrogen receptor regulation of hypothalamic function. Neuroendocrinology, 96(2), 103-10. doi:000338400 [pii]10.1159/000338400.
Ng, Y., Wolfe, A., Novaira, H. J., & Radovick, S. (2009). Estrogen regulation of gene expression in GnRH neurons. Molecular and cellular endocrinology, 303(1-2), 25-33.
Petersen, S. L., McCrone, S., Keller, M., & Shores, S. (1995). Effects of estrogen and progesterone on luteinizing hormone-releasing hormone messenger ribonucleic acid levels: consideration of temporal and neuroanatomical variables. Endocrinology, 136(8), 3604-10. doi:10.1210/endo.136.8.7628399.
Roy, D., Angelini, N. L., & Belsham, D. D. (1999). Estrogen directly represses gonadotropin-releasing hormone (GnRH) gene expression in estrogen receptor-α (ERα)-and ERβ-expressing GT1–7 GnRH neurons. Endocrinology, 140(11), 5045-5053.
Shaw, N. D., Histed, S. N., Srouji, S. S., Yang, J., Lee, H., & Hall, J. E. (2010). Estrogen negative feedback on gonadotropin secretion: evidence for a direct pituitary effect in women. J Clin Endocrinol Metab, 95(4), 1955-61. doi:jc.2009-2108 [pii]10.1210/jc.2009-2108.
Spergel, D. J. (2019). Modulation of Gonadotropin-Releasing Hormone Neuron Activity and Secretion in Mice by Non-peptide Neurotransmitters, Gasotransmitters, and Gliotransmitters. Front Endocrinol (Lausanne), 10, 329. doi:10.3389/fendo.2019.00329.
Tan, S. L., Farhi, J., Homburg, R., & Jacobs, H. S. (1996). Induction of ovulation in clomiphene-resistant polycystic ovary syndrome with pulsatile GnRH. Obstet Gynecol, 88(2), 221-6. doi:0029-7844(96)00190-1 [pii]10.1016/0029-7844(96)00190-1.
Temple, J. L., Laing, E., Sunder, A., & Wray, S. (2004). Direct action of estradiol on gonadotropin-releasing hormone-1 neuronal activity via a transcription-dependent mechanism. J Neurosci, 24(28), 6326-33. doi:10.1523/JNEUROSCI.1006-04.200424/28/6326 [pii].
Temple, J. L., & Wray, S. (2005). Bovine serum albumin-estrogen compounds differentially alter gonadotropin-releasing hormone-1 neuronal activity. Endocrinology, 146(2), 558-63. doi:en.2004-1117 [pii]10.1210/en.2004-1117.
Zhang, Z., Bartsch, J. W., Benzel, J., Lei, T., Nimsky, C., & Voellger, B. (2009). Selective estrogen receptor modulators decrease invasiveness in pituitary adenoma cell lines AtT-20 and TtT/GF by affecting expression of MMP-14 and ADAM12. FEBS Open Bio, 10(11), 2489-2498. doi:10.1002/2211-5463.12999.
Zoeller, R. T., & Young, W. S., 3rd (1988). Changes in cellular levels of messenger ribonucleic acid encoding gonadotropin-releasing hormone in the anterior hypothalamus of female rats during the estrous cycle. Endocrinology, 123(3), 1688-9. doi:10.1210/endo-123-3-1688.